A biochemical reaction

[Equation]
UDP-N-acetyl-D-galactosamine + N-Acetyl-alpha-D-galactosaminyl-diphospho-ditrans,octacis-undecaprenol <=> UDP + alpha-D-GalNAc-(1->3)-alpha-D-GalNAc-diphospho-ditrans,octacis-undecaprenol

[Compounds]
  UDP (C00015, C9H14N2O12P2)
  UDP-N-acetyl-D-galactosamine (C00203, C17H27N3O17P2)
  N-Acetyl-alpha-D-galactosaminyl-diphospho-ditrans,octacis-undecaprenol (C20620, C63H105NO12P2)
  alpha-D-GalNAc-(1->3)-alpha-D-GalNAc-diphospho-ditrans,octacis-undecaprenol (C20621, C71H118N2O17P2)

[Substrate-product pairs]
  UDP / UDP-N-acetyl-D-galactosamine (RC00005)
  N-Acetyl-alpha-D-galactosaminyl-diphospho-ditrans,octacis-undecaprenol / alpha-D-GalNAc-(1->3)-alpha-D-GalNAc-diphospho-ditrans,octacis-undecaprenol (RC00049)

Name of this reaction: UDP-N-acetyl-alpha-D-galactosamine:N-acetyl-alpha-D-galactosaminyl-diphospho-ditrans,octacis-undecaprenol alpha-1,3-N-acetyl-D-galactosyltransferase
KEGG reaction R10435

[Enzymes]
  UDP-GalNAc:alpha-D-GalNAc-diphosphoundecaprenol alpha-1,3-N-acetylgalactosaminyltransferase (EC 2.4.1.306)

[Cross-references]
  RHEA: 36762
